prkceb (ZFIN:ZDB-GENE-081028-47)
Organism: Danio rerio
Type: Gene Ontology causal activity model

Annotated activities:
- prkceb acts causally upstream of or within glomerular filtration [mutant phenotype: PMID 25962121]
- prkceb acts causally upstream of or within podocyte development [mutant phenotype: PMID 25962121]